an oxidized polyvinyl alcohol (cpd43379) in ModelSEED biochemistry

Formed in:
- 2 Fe(III)-[cytochrome c] + a polyvinyl alcohol <=> 2 H+ + 2 Fe(II)-[cytochrome c] + an oxidized polyvinyl alcohol (rxn49331)
- O2 + a polyvinyl alcohol <=> H2O2 + an oxidized polyvinyl alcohol (rxn49424)